TP53-regulating kinase (gene TP53RK, UniProt Q96S44, HMDBP01341, locus 20q13.2); also called Nori-2, p53-related protein kinase

Organism: Homo sapiens
Type: enzyme
EC: 3.6.-.-, 2.7.11.1
Location: Nucleus
General function: Involved in ATP binding
Specific function: Protein kinase that phosphorylates 'Ser-15' of p53/TP53 protein and may therefore participate in its activation
Domains: Kdo (PF06293)

Associated metabolites:
Adenosine triphosphate; ADP

Gene Ontology:
Component: cell part; membrane
Function: protein kinase activity; protein tyrosine kinase activity; catalytic activity; transferase activity; phosphotransferase activity, alcohol group as acceptor; atp binding; adenyl ribonucleotide binding; adenyl nucleotide binding; purine nucleoside binding; nucleoside binding; kinase activity; transferase activity, transferring phosphorus-containing groups; binding
Process: cellular metabolic process; metabolic process; lipid biosynthetic process; lipopolysaccharide biosynthetic process; primary metabolic process; phosphate metabolic process; phosphorus metabolic process; protein amino acid phosphorylation; lipid metabolic process; phosphorylation

References:
PMID 14702039, PMID 15489334, PMID 18691976, PMID 19369195, PMID 11780052, PMID 17344846, PMID 11546806, PMID 12659830